A compound

## Properties
* Formula: C6H8ClN3O4S2
* Exact mass: 284.9645
* Mol weight: 285.7284

Name of this compound: Chloraminophenamide
KEGG compound C07460
Also called: 4-Amino-6-chloro-1,3-benzenedisulfonamide

## Cross-references
* CAS: 121-30-2
* PubChem: 9663
* ChEBI: 3602
* PDB-CCD: I7B[PDBj]
* NIKKAJI: J40.701A
